MNXR191922: reaction in the MetaNetX namespace

Reaction: 10 malonyl-CoA + 9 H(+) + H2O = 3,5,7,9,11,13,15,17,19-nonaoxoicosanoate + 10 CO2 + 10 CoA
Mass and charge balanced.

The same reaction in each source database:
- ModelSEED rxn47158: H2O + 9 H+ + 10 Malonyl-CoA = 10 CoA + 10 CO2 + 3,5,7,9,11,13,15,17,19-nonaoxoicosanoate
